Relations of Homo sapiens 25-hydroxycholesterol in HumanCyc, through Pathway Commons
Pathway Commons derived these pairs by rule from the database's reactions. Any PMIDs belong to those reactions, and may not test the pair.

25-hydroxycholesterol is produced from cholesterol [PMID 9852097]; hydrogen donor.